Candidate Homo sapiens genes, from OCR of the figure and alias matching: MT-CYB, FES, MTR, FH

Caption: Tentative metabolic pathway model of membrane-bound electron transport in Methanoperedens. Reverse methanogenesis produces F420H2 and the thiol cofactors CoM-SH and CoB-SH as well as reduced ferredoxin (Fdred). F420H2 may be oxidized by the F420H2 dehydrogenase (Fqo) and electrons transferred to menaquinone (MQ, menaquinone; MQH2, menaquinol). The heterodisulfide reductase (Hdr) reaction is reversed resulting in quinone reduction upon CoM-S-S-CoB (heterodisulfide) production. Menaquinol can be oxidized by a Rieske-cytochrome b complex comprising two additional cytochrome c subunits. Electrons are transferred to an unusual nitrate reductase (Nar) complex, presumably via soluble cytochrome c (cytcox/red, oxidized/reduced cytochrome c), to reduce nitrate to nitrite. A small part of the nitrite can further be reduced to ammonium by nitrite reductase (Nrf) with menaquinol as electron donor. The fate of reduced ferredoxin is unclear. It could either be oxidized by Ech hydrogenase, by FrhB or FqoF (homologous to each other) alone or by the hypothesized confurcating HdrABC-FrhB enzyme complex. For more details, see text. Methyltransferase (Mtr) and A1AO ATP synthase make use of the proton motif force built up by the respiratory chain. This metabolic construction is solely based on genome analysis. HCO II, heme copper oxidase subunit II like proteins; cytb, cytochrome b; cytc, cytochrome c; FeS, iron-sulfur cluster; FMN, flavin mononucleotide; FAD, flavin adenine dinucleotide; MPT, molybdopterin; NiFe, nickel-iron center.
Paper: A Metagenomics-Based Metabolic Model of Nitrate-Dependent Anaerobic Oxidation of Methane by Methanoperedens-Like Archaea. Arslan Arshad, et al. Front Microbiol. 2015;6:1423. PMC4683180, F2
Pathway figure: Tentative metabolic pathway model of membrane-bound electron transport in Methanoperedens
